Curated chemical-gene interactions, Comparative Toxicogenomics Database (part 2 of 2)
Organism: Rattus norvegicus

- [Eugenol affects creatinine metabolic process] which results in decreased abundance of the compound, in Serum (PMID 39793947)
- Farnesol inhibits the reaction [[Chlorpyrifos affects creatinine metabolic process] which results in increased abundance of the compound], in Serum (PMID 38849050)
- Fatty Acids, Omega-3 inhibits the reaction [[[[nickel chloride results in increased abundance of Nickel] co-treated with [Cadmium Chloride results in increased abundance of Cadmium]] affects creatinine metabolic process] which results in increased abundance of the compound], in Serum (PMID 31639282)
- Febuxostat inhibits the reaction [[Arsenic Trioxide affects creatinine metabolic process] which results in increased abundance of the compound], in Serum (PMID 37689273)
- [Fenitrothion affects creatinine metabolic process] which results in increased abundance of the compound, in Serum (PMID 34802538)
- [Fenitrothion results in decreased creatinine metabolic process] which results in increased abundance of the compound, in Serum (PMID 30639957)
- Fenofibrate inhibits the reaction [[Doxorubicin affects creatinine metabolic process] which results in increased abundance of the compound], in Serum (PMID 36988379)
- Fenofibrate promotes the reaction [Pioglitazone inhibits the reaction [[Doxorubicin affects creatinine metabolic process] which results in increased abundance of the compound]], in Serum (PMID 36988379)
- [fipronil affects creatinine metabolic process] which results in increased abundance of the compound, in Serum (PMID 32651782)
- formononetin inhibits the reaction [[Cisplatin results in decreased creatinine metabolic process] which results in increased abundance of the compound], in Plasma (PMID 28414026)
- [[Fructose co-treated with Dietary Fats] affects creatinine metabolic process] which results in increased abundance of the compound, in Serum (PMID 32259528)
- [Fructose results in decreased creatinine metabolic process] which results in increased abundance of the compound, in Plasma (PMID 31233715)
- galangin inhibits the reaction [[[Cadmium Chloride results in increased abundance of Cadmium] which affects creatinine metabolic process] which results in increased abundance of the compound], in Serum (PMID 35384154)
- [Gentamicins affects creatinine metabolic process] which results in increased abundance of the compound, in Serum (PMID 29460972)
- [Gentamicins results in decreased creatinine metabolic process] which results in increased abundance of the compound, in Plasma (PMID 30682439)
- Glutamine inhibits the reaction [[Fructose results in decreased creatinine metabolic process] which results in increased abundance of the compound], in Plasma (PMID 31233715)
- Glyburide inhibits the reaction [[[Dietary Sugars co-treated with Dietary Fats co-treated with Streptozocin] affects creatinine metabolic process] which results in increased abundance of the compound], in Serum (PMID 36510688)
- [Glycerol affects creatinine metabolic process] which results in increased abundance of the compound, in Serum (PMID 32081053, 32737941, 34409680)
- Glycyrrhizic Acid inhibits the reaction [[Doxorubicin affects creatinine metabolic process] which results in increased abundance of the compound], in Serum (PMID 19558898)
- [Glyphosate affects creatinine metabolic process] which results in increased abundance of the compound, in Serum (PMID 37001608)
- Grape Seed Extract inhibits the reaction [[Arsenic results in decreased creatinine metabolic process] which results in increased abundance of the compound], in Plasma (PMID 24348802)
- Gum Arabic inhibits the reaction [[butralin affects creatinine metabolic process] which results in increased abundance of the compound], in Serum (PMID 34240313)
- herbacetin inhibits the reaction [[Cyclophosphamide affects creatinine metabolic process] which results in increased abundance of the compound], in Kidney (PMID 36198566)
- hesperetin inhibits the reaction [[[Streptozocin co-treated with Dietary Fats] affects creatinine metabolic process] which results in increased abundance of the compound], in Serum (PMID 34922902)
- Hesperidin inhibits the reaction [[Chlorpyrifos affects creatinine metabolic process] which results in increased abundance of the compound], in Serum (PMID 33908150)
- Hesperidin inhibits the reaction [[[Diethylnitrosamine co-treated with ferric nitrilotriacetate] results in decreased creatinine metabolic process] which results in increased abundance of the compound], in Serum (PMID 30098279)
- Hesperidin inhibits the reaction [[sodium arsenite affects creatinine metabolic process] which results in increased abundance of the compound], in Serum (PMID 30066062)
- icariin inhibits the reaction [[Cadmium affects creatinine metabolic process] which results in increased abundance of the compound], in Serum (PMID 39197519)
- IL17A protein affects the reaction [[Uric Acid affects creatinine metabolic process] which results in increased abundance of the compound], in Serum (PMID 37815028)
- [Indomethacin affects creatinine metabolic process] which results in decreased abundance of the compound, in Urine (PMID 36868495)
- [Iohexol affects creatinine metabolic process] which results in increased abundance of the compound, in Serum (PMID 36207783)
- isoliquiritigenin inhibits the reaction [[Cisplatin affects creatinine metabolic process] which results in increased abundance of the compound], in Plasma (PMID 37561086)
- KN 93 inhibits the reaction [[Iohexol affects creatinine metabolic process] which results in increased abundance of the compound], in Serum (PMID 36207783)
- [lead acetate affects creatinine metabolic process] which results in increased abundance of the compound, in Serum (PMID 30980911, 32116774)
- Linagliptin inhibits the reaction [[Cisplatin affects creatinine metabolic process] which results in increased abundance of the compound], in Serum (PMID 39102946)
- [lipopolysaccharide, E coli O55-B5 results in decreased creatinine metabolic process] which results in increased abundance of the compound, in Serum (PMID 30606963)
- [[lipopolysaccharide, Escherichia coli O111 B4 co-treated with Galactosamine] affects creatinine metabolic process] which results in increased abundance of the compound, in Serum (PMID 35838105)
- Luteolin inhibits the reaction [[bisphenol A affects creatinine metabolic process] which results in increased abundance of the compound], in Serum (PMID 31091348)
- Luteolin inhibits the reaction [[Doxorubicin affects creatinine metabolic process] which results in increased abundance of the compound], in Serum (PMID 33827303)
- mangiferin inhibits the reaction [[Methotrexate affects creatinine metabolic process] which results in increased abundance of the compound], in Serum (PMID 36249937)
- Melatonin inhibits the reaction [[Aluminum Chloride results in increased creatinine metabolic process] which results in increased abundance of the compound], in Serum (PMID 35526705)
- Melatonin promotes the reaction [Zinc Sulfate inhibits the reaction [[Aluminum Chloride results in increased creatinine metabolic process] which results in increased abundance of the compound]], in Serum (PMID 35526705)
- [Mercuric Chloride affects creatinine metabolic process] which results in increased abundance of the compound, in Serum (PMID 32599119)
- Metformin inhibits the reaction [[Dietary Fats results in decreased creatinine metabolic process] which results in increased abundance of the compound], in Plasma (PMID 27551045)
- Metformin inhibits the reaction [[Streptozocin affects creatinine metabolic process] which results in increased abundance of the compound], in Serum (PMID 33639173)
- Metformin inhibits the reaction [[[Streptozocin co-treated with Fructose] results in decreased creatinine metabolic process] which results in increased abundance of the compound], in Blood (PMID 30551545)
- [Methotrexate affects creatinine metabolic process] which results in increased abundance of the compound, in Serum (PMID 29216766, 33530773, 36249937)
- [micrurus venom affects creatinine metabolic process] which results in increased abundance of the compound, in Serum (PMID 34774704)
- montelukast inhibits the reaction [[Cisplatin results in decreased creatinine metabolic process] which results in increased abundance of the compound], in Serum (PMID 28902463)
- [N-(2-chloro-4-pyridyl)-N'-phenylurea affects creatinine metabolic process] which results in increased abundance of the compound, in Serum (PMID 32998050)
- [[naringenin co-treated with methylmercuric chloride] affects creatinine metabolic process] which results in decreased abundance of the compound, in Plasma (PMID 38308452)
- naringin inhibits the reaction [[Oxaliplatin affects creatinine metabolic process] which results in increased abundance of the compound], in Serum (PMID 38037725)
- [NG-Nitroarginine Methyl Ester affects creatinine metabolic process] which results in increased abundance of the compound, in Serum (PMID 34797181)
- [[[nickel chloride results in increased abundance of Nickel] co-treated with [Cadmium Chloride results in increased abundance of Cadmium]] affects creatinine metabolic process] which results in increased abundance of the compound, in Serum (PMID 31639282)
- [[nickel chloride results in increased abundance of Nickel] which affects creatinine metabolic process] which results in increased abundance of the compound, in Serum (PMID 31639282)
- Nicorandil inhibits the reaction [[Doxorubicin results in decreased creatinine metabolic process] which results in increased abundance of the compound], in Serum (PMID 31376360)
- Nifedipine inhibits the reaction [[Iohexol affects creatinine metabolic process] which results in increased abundance of the compound], in Serum (PMID 36207783)
- nobiletin inhibits the reaction [[Acetaminophen affects creatinine metabolic process] which results in increased abundance of the compound], in Serum (PMID 31777137)
- N-(oxo-5,6-dihydrophenanthridin-2-yl)-N,N-dimethylacetamide hydrochloride inhibits the reaction [[endotoxin, Escherichia coli results in decreased creatinine metabolic process] which results in increased abundance of the compound], in Plasma (PMID 12006805)
- N-(oxo-5,6-dihydrophenanthridin-2-yl)-N,N-dimethylacetamide hydrochloride inhibits the reaction [[Potassium Dichromate results in decreased creatinine metabolic process] which results in increased abundance of the compound], in Serum (PMID 18331393)
- [Oxaliplatin affects creatinine metabolic process] which results in increased abundance of the compound, in Serum (PMID 38037725)
- [[Oxygen deficiency co-treated with Blood Glucose deficiency] results in decreased creatinine metabolic process] which results in increased abundance of the compound, in Serum (PMID 25214260, 27363640)
- [paclobutrazol affects creatinine metabolic process] which results in decreased abundance of the compound, in Urine (PMID 35298131)
- [paclobutrazol affects creatinine metabolic process] which results in increased abundance of the compound, in Serum (PMID 35298131)
- paricalcitol inhibits the reaction [[Doxorubicin affects creatinine metabolic process] which results in increased abundance of the compound], in Serum (PMID 32812453)
- Pentoxifylline inhibits the reaction [[Cisplatin results in decreased creatinine metabolic process] which results in increased abundance of the compound], in Serum (PMID 32777238)
- [[Phenobarbital co-treated with Diethylnitrosamine] affects creatinine metabolic process] which results in increased abundance of the compound, in Serum (PMID 35113675)
- Phosphocreatine inhibits the reaction [[Doxorubicin affects creatinine metabolic process] which results in increased abundance of the compound], in Serum (PMID 39043266)
- pifithrin inhibits the reaction [[Cisplatin results in decreased creatinine metabolic process] which results in increased abundance of the compound], in Plasma (PMID 28414026)
- pimagedine inhibits the reaction [[sodium arsenite affects creatinine metabolic process] which results in increased abundance of the compound], in Serum (PMID 34006163)
- pinostrobin inhibits the reaction [[Cadmium affects creatinine metabolic process] which results in increased abundance of the compound], in Kidney (PMID 37342552)
- Pioglitazone inhibits the reaction [[Doxorubicin affects creatinine metabolic process] which results in increased abundance of the compound], in Serum (PMID 36988379)
- Pioglitazone promotes the reaction [Fenofibrate inhibits the reaction [[Doxorubicin affects creatinine metabolic process] which results in increased abundance of the compound]], in Serum (PMID 36988379)
- piperlongumine inhibits the reaction [[[Phenobarbital co-treated with Diethylnitrosamine] affects creatinine metabolic process] which results in increased abundance of the compound], in Serum (PMID 35113675)
- Plant Extracts inhibits the reaction [[[Streptozocin co-treated with Dietary Fats] affects creatinine metabolic process] which results in increased abundance of the compound], in Serum (PMID 34922902)
- [potassium bromate affects creatinine metabolic process] which results in increased abundance of the compound, in Kidney (PMID 33219891)
- [Potassium Dichromate affects creatinine metabolic process] which results in increased abundance of the compound, in Serum (PMID 32980475)
- [Potassium Dichromate results in decreased creatinine metabolic process] which results in increased abundance of the compound, in Serum (PMID 18331393)
- [Propylene Glycol affects creatinine metabolic process] which results in increased abundance of the compound, in Serum (PMID 22317828)
- punicic acid inhibits the reaction [[sodium arsenite affects creatinine metabolic process] which results in increased abundance of the compound], in Plasma (PMID 23422533)
- purpurin anthraquinone inhibits the reaction [[[lipopolysaccharide, Escherichia coli O111 B4 co-treated with Galactosamine] affects creatinine metabolic process] which results in increased abundance of the compound], in Serum (PMID 35838105)
- [pyrene results in decreased creatinine metabolic process] which results in increased abundance of the compound, in Serum (PMID 30240548)
- Quercetin inhibits the reaction [[Cadmium affects creatinine metabolic process] which results in increased abundance of the compound], in Serum (PMID 36052148)
- Quercetin inhibits the reaction [[Diethylhexyl Phthalate affects creatinine metabolic process] which results in increased abundance of the compound], in Serum (PMID 35510228)
- Quercetin inhibits the reaction [[[Streptozocin co-treated with Dietary Fats] affects creatinine metabolic process] which results in increased abundance of the compound], in Serum (PMID 34922902)
- Quercetin inhibits the reaction [[[Vehicle Emissions results in increased abundance of Particulate Matter] which results in decreased creatinine metabolic process] which results in increased abundance of the compound], in Blood (PMID 34751495)
- Resveratrol inhibits the reaction [[Streptozocin results in decreased creatinine metabolic process] which results in increased abundance of the compound], in Serum (PMID 22733486, 24413998)
- [[Rosiglitazone co-treated with Dietary Fats] affects creatinine metabolic process] which results in increased abundance of the compound, in Serum (PMID 29441829)
- Rosmarinic Acid inhibits the reaction [[Tramadol affects creatinine metabolic process] which results in increased abundance of the compound], in Serum (PMID 39848458)
- RSVA314 inhibits the reaction [[[Oxygen deficiency co-treated with Blood Glucose deficiency] results in decreased creatinine metabolic process] which results in increased abundance of the compound], in Serum (PMID 25214260)
- RSVA405 inhibits the reaction [[[Oxygen deficiency co-treated with Blood Glucose deficiency] results in decreased creatinine metabolic process] which results in increased abundance of the compound], in Serum (PMID 25214260)
- [Selenium deficiency affects creatinine metabolic process] which results in decreased abundance of the compound, in Heart (PMID 38796086)
- [sinapinic acid co-treated with Ellagic Acid] inhibits the reaction [[Streptozocin affects creatinine metabolic process] which results in increased abundance of the compound], in Serum (PMID 34661493)
- sinapinic acid inhibits the reaction [[Streptozocin affects creatinine metabolic process] which results in increased abundance of the compound], in Serum (PMID 34661493)
- [Sitagliptin Phosphate co-treated with Curcumin] inhibits the reaction [[decamethrin affects creatinine metabolic process] which results in increased abundance of the compound], in Serum (PMID 31454128)
- Sitagliptin Phosphate inhibits the reaction [[decamethrin affects creatinine metabolic process] which results in increased abundance of the compound], in Serum (PMID 31454128)
- S-methylisothiopseudouronium inhibits the reaction [[sodium arsenite affects creatinine metabolic process] which results in increased abundance of the compound], in Serum (PMID 34006163)
- [sodium arsenate results in decreased creatinine metabolic process] which results in increased abundance of the compound, in Serum (PMID 24562057)
- [sodium arsenite affects creatinine metabolic process] which results in increased abundance of the compound, in Plasma (PMID 23422533)
- [sodium arsenite affects creatinine metabolic process] which results in increased abundance of the compound, in Serum (PMID 30066062, 34006163)
- [[sodium arsenite results in increased abundance of Arsenic] which affects creatinine metabolic process] which results in increased abundance of the compound, in Serum (PMID 33026618, 36822304)
- sodium bisulfide inhibits the reaction [[lead acetate affects creatinine metabolic process] which results in increased abundance of the compound], in Serum (PMID 30980911)
- sodium boranocarbonate inhibits the reaction [[lead acetate affects creatinine metabolic process] which results in increased abundance of the compound], in Serum (PMID 30980911)
- [sodium chlorate results in decreased creatinine metabolic process] which results in increased abundance of the compound, in Plasma (PMID 30144278)
- [Sorbic Acid affects creatinine metabolic process] which results in increased abundance of the compound, in Serum (PMID 29981020)
- Squalene inhibits the reaction [[potassium bromate affects creatinine metabolic process] which results in increased abundance of the compound], in Kidney (PMID 33219891)
- stevioside inhibits the reaction [[Glycerol affects creatinine metabolic process] which results in increased abundance of the compound], in Serum (PMID 32737941)
- [Streptozocin affects creatinine metabolic process] which results in increased abundance of the compound, in Serum (PMID 33639173, 34661493, 35072544)
- [Streptozocin affects creatinine metabolic process] which results in increased abundance of the compound, in Blood (PMID 30847815)
- [[Streptozocin co-treated with Dietary Fats] affects creatinine metabolic process] which results in increased abundance of the compound, in Serum (PMID 34922902, 37054934)
- [[Streptozocin co-treated with Fructose] results in decreased creatinine metabolic process] which results in increased abundance of the compound, in Blood (PMID 30551545)
- [Streptozocin results in decreased creatinine metabolic process] which results in increased abundance of the compound, in Serum (PMID 22733486, 24413998)
- [Tacrolimus affects creatinine metabolic process] which results in increased abundance of the compound, in Serum (PMID 33516819)
- [Tartrazine affects creatinine metabolic process] which results in increased abundance of the compound, in Serum (PMID 22317828, 28239801, 29981020)
- [[Tartrazine co-treated with Erythrosine] affects creatinine metabolic process] which results in increased abundance of the compound, in Serum (PMID 32981412)
- [[Tartrazine co-treated with vanillin] affects creatinine metabolic process] which results in increased abundance of the compound, in Serum (PMID 22317828)
- Taurodeoxycholic Acid inhibits the reaction [[Tunicamycin affects creatinine metabolic process] which results in increased abundance of the compound], in Serum (PMID 33527851)
- [taxifolin co-treated with dapagliflozin] inhibits the reaction [[Colistin affects creatinine metabolic process] which results in increased abundance of the compound], in Serum (PMID 33882723)
- taxifolin inhibits the reaction [[Colistin affects creatinine metabolic process] which results in increased abundance of the compound], in Serum (PMID 33882723)
- [[thallium sulfate results in increased abundance of Thallium] which affects creatinine metabolic process] which results in decreased abundance of the compound, in Urine (PMID 39361050)
- [[thallium sulfate results in increased abundance of Thallium] which affects creatinine metabolic process] which results in increased abundance of the compound, in Blood (PMID 39361050)
- theaflavin inhibits the reaction [[Cisplatin affects creatinine metabolic process] which results in increased abundance of the compound], in Serum (PMID 39978533)
- [Tramadol affects creatinine metabolic process] which results in increased abundance of the compound, in Serum (PMID 39848458)
- [triptolide results in decreased creatinine metabolic process] which results in increased abundance of the compound, in Serum (PMID 32519852)
- [tris(2-ethylhexyl)phosphate affects creatinine metabolic process] which affects the abundance of the compound, in Serum (PMID 31884710)
- [Tunicamycin affects creatinine metabolic process] which results in increased abundance of the compound, in Serum (PMID 33527851)
- [Uric Acid affects creatinine metabolic process] which results in increased abundance of the compound, in Serum (PMID 37815028)
- [Valproic Acid results in decreased creatinine metabolic process] which results in increased abundance of the compound, in Serum (PMID 29968957)
- [vanillin affects creatinine metabolic process] which results in increased abundance of the compound, in Serum (PMID 22317828)
- vanillin inhibits the reaction [[Cisplatin affects creatinine metabolic process] which results in increased abundance of the compound], in Serum (PMID 29216766)
- vanillin inhibits the reaction [[Methotrexate affects creatinine metabolic process] which results in increased abundance of the compound], in Serum (PMID 29216766)
- [[Vehicle Emissions results in increased abundance of Particulate Matter] which results in decreased creatinine metabolic process] which results in increased abundance of the compound, in Blood (PMID 34751495)
- Vildagliptin inhibits the reaction [[Dietary Fats results in decreased creatinine metabolic process] which results in increased abundance of the compound], in Plasma (PMID 34081941)
- vinpocetine inhibits the reaction [[Acrylamide affects creatinine metabolic process] which results in increased abundance of the compound], in Serum (PMID 38348719)
- Zinc Sulfate inhibits the reaction [[Aluminum Chloride results in increased creatinine metabolic process] which results in increased abundance of the compound], in Serum (PMID 35526705)
- Zinc Sulfate promotes the reaction [Melatonin inhibits the reaction [[Aluminum Chloride results in increased creatinine metabolic process] which results in increased abundance of the compound]], in Serum (PMID 35526705)
- zingerone inhibits the reaction [[[sodium arsenite results in increased abundance of Arsenic] which affects creatinine metabolic process] which results in increased abundance of the compound], in Serum (PMID 36822304)
- Inositol inhibits the reaction [[Streptozocin affects glomerular filtration] which results in decreased abundance of the compound], in Urine (PMID 35243728)
- Inositol inhibits the reaction [[Streptozocin affects glomerular filtration] which results in increased abundance of the compound], in Serum (PMID 35243728)
- [Streptozocin affects glomerular filtration] which results in decreased abundance of the compound, in Urine (PMID 35243728)
- [Streptozocin affects glomerular filtration] which results in increased abundance of the compound, in Serum (PMID 35243728)
- [Gentamicins results in increased negative regulation of glomerular filtration] which results in increased abundance of the compound, in Blood (PMID 20063365)
- Trimetazidine inhibits the reaction [[Gentamicins results in increased negative regulation of glomerular filtration] which results in increased abundance of the compound], in Blood (PMID 20063365)
- [Ethanol results in decreased renal filtration] which results in increased abundance of the compound, in Serum (PMID 29548890)

Compound: Creatinine (MeSH D003404)
